alpha-L-fucosyl-(1->2)-beta-D-galactosyl-(1->3)-beta-D-N-acetylgalactosaminyl-(1->4)-[alpha-N-acetylneuraminosyl-(2->3)]-beta-D-galactosyl-(1->4)-beta-D-glucosyl-(11')-ceramide

SwissLipids class SLM:000501188.
Parent class: Ganglioside
Formula: C47H76N3O35R2
SMILES: O1[C@H]([C@H]([C@H]([C@@H]([C@@H]1O[C@H]2[C@@H](O[C@@H]([C@@H]([C@@H]2O)O)CO)O[C@@H]3[C@H]([C@@H](O[C@@H]([C@@H]3O)CO)O[C@@H]4[C@@H]([C@H]([C@@H](O[C@@H]4CO)O[C@@H]5[C@H](O[C@@H](OC[C@@H]([C@@H](*)O)NC(*)=O)[C@@H]([C@H]5O)O)CO)O)O[C@@]6(C[C@@H]([C@H]([C@@](O6)([C@@H]([C@@H](CO)O)O)[H])NC(C)=O)O)C(=O)[O-])NC(C)=O)O)O)O)C
ChEBI: CHEBI:90189
Subclasses: Ganglioside Fuc-GM1(d18:1(4E)); Ganglioside Fuc-GM1(d18:0); Ganglioside Fuc-GM1(t18:0); Ganglioside Fuc-GM1(d20:0); Ganglioside Fuc-GM1(d20:1(4E))
PMIDs: 10814703, 11368156

GDP-beta-L-fucose + β-D-galactosyl-(1→3)-β-D-galactosaminyl-(1→4)-[ α-N-acetylneuraminosyl-(2→3)]-β-D-galactosyl-(1→4)-β-D-glucosyl-(1↔1ʼ)-ceramide => alpha-L-fucosyl-(1->2)-beta-D-galactosyl-(1->3)-beta-D-N-acetylgalactosaminyl-(1->4)-[alpha-N-acetylneuraminosyl-(2->3)]-beta-D-galactosyl-(1->4)-beta-D-glucosyl-(11')-ceramide + GDP + H+ (RHEA:48293), catalysed by fut1 (Bos taurus), FUT2 (Bos taurus), sec1 (Bos taurus), Fut2 (Mus musculus)
Proteins acting on it or on its members in Bos taurus (Bovine): FUT1 (Galactoside alpha-(1,2)-fucosyltransferase 1), FUT2 (Galactoside alpha-(1,2)-fucosyltransferase 2), SEC1 (Galactoside 2-alpha-L-fucosyltransferase SEC1)
Proteins acting on it or on its members in Mus musculus (Mouse): Fut2 (Galactoside alpha-(1,2)-fucosyltransferase 2)